cis-3,4-Leucopelargonidin (cpd02289) in ModelSEED biochemistry

formula C15H14O6, charge 0, mass 290.0; SMILES Oc1ccc([C@H]2Oc3cc(O)cc(O)c3[C@H](O)[C@@H]2O)cc1; InChIKey FSVMLWOLZHGCQX-SOUVJXGZSA-N

Synonyms: (+)-leucopelargonidin; (2R,3S,4S)-leucopelargonidin; (2R,3S,4S)-2-(4-hydroxyphenyl)chromane-3,4,5,7-tetrol; (2R,3S,4S)-3,4-leucopelargonidin; cis 3,4-leucopelargonidin; leucopelargonidin

KEGG C03648; MetaCyc LEUCOPELARGONIDIN-CMPD; ChEBI 17343

Formed in:
- NADP + Afzelechin => NADPH + cis-3,4-Leucopelargonidin (rxn30793)
Consumed in:
- NADP + cis-3,4-Leucopelargonidin <=> NADPH + H+ + Aromadendrin (rxn02238, EC 1.1.1.219)
- O2 + 2-Oxoglutarate + cis-3,4-Leucopelargonidin => 2 H2O + CO2 + Succinate + Pelargonidin (rxn02979, EC 1.14.11.-, 1.14.11.19)
- O2 + 2-Oxoglutarate + cis-3,4-Leucopelargonidin => H2O + CO2 + Succinate + Aromadendrin (rxn04395, EC 1.14.11.19)
- NADPH + H+ + cis-3,4-Leucopelargonidin => H2O + NADP + Afzelechin (rxn04466, EC 1.17.1.3)
- O2 + 2-Oxoglutarate + cis-3,4-Leucopelargonidin => CO2 + Succinate + Pelargonidin (rxn30725)
- O2 + 2-Oxoglutarate + cis-3,4-Leucopelargonidin => H2O + CO2 + Succinate + 3 H+ + Pelargonidin (rxn31448)
- O2 + 2-Oxoglutarate + cis-3,4-Leucopelargonidin => H2O + CO2 + Succinate + H+ + (4S)-2,3-dehydroleucopelargonidin (rxn42594)